Relations of Homo sapiens MIR606 in Comparative Toxicogenomics Database, through Pathway Commons

MIR606 is affected by ethanol [PMID 21878650].